Target: RHAG
Organism: Homo sapiens
Identifier: Q02094
Protein name: Ammonium transporter Rh type A

Regulation collected from pathway and interaction resources:
- ICAM4 (Intercellular adhesion molecule 4) acts on RHAG [CellTalkDB, Cellinker, Fantom5, HPRD, Ramilowski2015, SPIKE, iTALK; PMID 8563755, 16189514]
- Transcription factors without a cited paper, each induces transcription of RHAG: GATA1 [ENCODE-proximal, TFactS]
- Binding partners, no direction known: ANK1 [HINT, HPRD, Lit-BM-17; PMID 12719424, 35835865]; CD47 [HPRD, SPIKE; PMID 12393442, 8563755, 16189514]; GYPB [HINT, HPRD; PMID 35835865, 8563755]; SLC4A1 [HINT, HPRD; PMID 35835865, 12531814]

Intercellular roles and location: adhesion, cell adhesion, cell surface, cell surface ligand, plasma membrane, receptor, transmembrane, transporter